# Alovudine (USAN/INN)
KEGG drug D02830

Properties:
Formula: C10H13FN2O4
Exact mass: 244.0859
Mol weight: 244.22

Efficacy:
Antiviral, Reverse transcriptase inhibitor

Targets:
HIV-1 reverse transcriptase

Pathways of the targets:
Viral genome structure (ko03230)
Viral replication (ko03240)
Viral life cycle - HIV-1 (ko03250)

Class:
Antiviral
DG01890  Nucleoside reverse transcriptase inhibitor (NRTI)
DG03346  Zidovudine type antiviral

Classification:
Drug groups > Antiviral > DG01890  Nucleoside reverse transcriptase inhibitor (NRTI) > DG03346  Zidovudine type antiviral
Antimicrobials > Antivirals > Genome replication inhibitor > HIV reverse transcriptase inhibitor

Cross-references:
CAS: 25526-93-6
PubChem: 17396987
LigandBox: D02830
NIKKAJI: J263.916E
